tesaglitazar
Rattus norvegicus, Comparative Toxicogenomics Database, MeSH C501413

Tesaglitazar results in increased expression of mRNA:
- Aatk, Abcc8, Abcd2, Abcd3, Abcg5, Abhd1, Abo, Acaa1a, Acaa2, Acacb, Acadl, Acadm, Acadvl, Acat1, Aco1, Acot1, Acot12, Acot2, Acot7, Acot8, Acox1, Acp3, Acsl1, Acsl3, Adam7, Adcy10, Adgrg2, Adh6, Adh7, Adipor2, Adm, Adss1, Adtrp, Agtr1b, Agxt, Akr1b7, Aldh1a1, Aldh3a2, Aldh5a1, Alpl, Amhr2, Angptl4, Anpep, Antxr1, Apln, Apoa2, Aqp3, Aqp7, Asb2, Atp10d, Atp5mc3, Avp, Bbox1, Bhlhe41, Btd, Cat, Crat, Cbs, Drc12, Cd37, Cdc25a, Cdhr1, Ceacam3, Ces2, Cesl1, Cfd, Chchd10, Chgb, Chkb, Chpt1, Chrna2, Cimip2a, Cldn1, Cmbl, Col12a1, Colq, Cpt1a, Cpt1b, Cpt2, Creb3l3, Crot, Csad, Ctbp2, Ctrl, Cxcl12, Cyp17a1, Cyp26a1, Cyp2b15, Cyp2b2, Cyp2j4, Cyp3a23-3a1, Cyp4a1, Cyp4a2, Cyp4a3, Cyp4a8, Cyp4b1, Cyp4f5, Cyp8b1, Ddah1, Ddit4, Decr1, Decr2, Dhodh, Dhrs4, Dipk2a, Dnase1l3, Doxl2, Ech1, Eci1, Eci2, Egln1, Egln3, Ehhadh, Elovl6, Eng, Ephx2, Epn3, Ero1a, Etfdh, Fabp1, Fabp3, Fabp4, Fam162a, Fbp1, Fbp2, Fbxo9, Fgf21, Fgr, Fibin, Foxi2, Fut1, G0s2, Gabrg3, Gale, Gckr, Ggt5, Gk, Glrx, Gnat3, Gnptg, Gpam, Gpc3, Gpd1, Gpd2, Gpr119, Gpt, Grid2, Gsn, Gys1, Gys2, Hacl1 (PMID 21515302)
- Hadh, Hadha, Hadhb, Has1, Hibch, Higd1a, Hmgcr, Hmgcs2, Hmox1, Hrh3, Hsd17b12, Hsd17b4, Hsdl2, Hspd1-ps13, Hspd1-ps6, Hspd1-ps7, Id1, Ier5l, Il6, Impa2, Inhbc, Inhbe, Jmjd6, Kcnk2, Klk1c9, Klk7, Krt78, Lactb2, Ldha, Ldhb, Lhx5, Lipe, Lmod2, Lonp2, Lpcat3, Lrp1, Lrp2, Ltbp1, Ly6i, Mall, Mapk8ip2, Mc4r, Mcoln3, Mgll, Micu2, Miox, Mir16-2, Mlycd, Mocs2, Msx2, Mttp, Muc13, Nalcn, Napepld, Ndrg1, Nid1, Nid2, Nova1, Nr1i3, Nrp1, Ntrk1, Oat, Obp1f, Odc1, Oplah, Or7a38d, Parm1, Patj, Pc, Pctp, Pde7a, Pdgfrb, Pdk3, Pdk4, Pdxk, Pdzk1, Pebp4, Pex11a, Pex16, Pex19, Pfkl, Pgk1, Pgrmc2, Phyh, Plbd1, Plin1, Plin5, Por, Ppcs, Ppm1f, Prss54, Psat1, Pygl, Rab9a, Ramp1, Rcor2, Rec8, Retsat, Rgs4, RT1-M10-ps1, Rxrg, Samd9l, Scd, Schip1, Scpep1, Sell, Senp8, Serpinb5, Serpine1, Serpine2, Slc22a23, Slc22a5, Slc24a3, Slc25a20, Slc25a34, Slc25a42, Slc27a2, Slc30a2, Slc34a2, Slc4a4, Slc6a13, Slc6a15, Smoc1, Snx10, Sorbs1, Sorl1, Speg, Sstr1, Sstr5, St14, St18, St3gal5, Stc2, Suclg2, Sult4a1, Taar1, Taar7a, Tas2r13, Tbx3, Tenm2, Tfpi2, Tgfb2, Tgm2, Timm10b, Tinagl1, Tm4sf4, Tmem14c, Tmsb10, Tmt1b, Tnfrsf18 (PMID 21515302)
- Tnfrsf9, Tor3a, Tp53inp2, Tsku, Txndc8, Txnip, Tyro3, Ube2b, Ucp2, Ugt2b1, Unc5b, Vegfd, Vegp2, Vldlr, Vnn1, Vom2r44, Zfp354a, Zfp37 (PMID 21515302)
- Ccnd3, Cd36, Cebpa, Cebpb, Il1b (PMID 21270424)

Tesaglitazar results in decreased expression of mRNA:
- A3galt2, Abat, Acadsb, Acmsd, Adgre1, Adipoq, Aif1, Alcam, Aldh3b1, Alpi, Ampd3, Apoa5, Aqp9, Arid5a, Arrdc3, Arrdc4, Aspg, Aurkb, Axin2, Bex4, Bik, Bmal2, C1s, C4bpb, C5ar1, C5ar2, Calcb, Calhm6, Ccl2, Ccl3, Ccl4, Ccl6, Cd14, Cd44, Cdca8, Cdh1, Cdkn2c, Cebpd, Cenpc, Cenpu, Ch25h, Chl1, Chrna6, Chrng, Cited1, Clstn2, Cmklr2, Csrp3, Cth, Cxcl1, Cxcl10, Cxcl11, Cxcl2, Cyp1a1, Cyp1a2, Cyp27a1, Cyp3a62, Cyp7a1, Dclk1, Dnajb7, Dnajc5g, Dusp6, Eddm3b, Egr1, Erich6, F5, Fam149a, Fbxo32, Fmo1, Fmo5, Foxj1, Frmd4b, Fxyd5, Galnt16, Gcgr, Gjb3, Gpr18, Gpr183, Gstp1, Gucy2c, Hal, Hamp, Hapln2, Hcar2, HSD3B, Hsd3b1, Hsd3b2, Id4, Il1b, Il1r1, Il1r2, Il33, Irf7, Irs1, Itga2, Jag2, Junb, Kcng3, Kcnmb2, Kcns3, Kif12, Kmo, Leap2, Lin7a, Liph, Lxn, Ly49i4, Lyc2, Lyz2, Mcpt9, Mgp, Mmp10, Mmp12, Mmp3, Mns1, Morn4, Muc2, Nab2, Nell2, Nf2, Niban1, Nod2, Npy, Nrp2, Oasl, Oasl2, Olr981-ps, Or4b1d, Or6c232-ps1, Ostn, Otc, Pah, Pak3, Pbld1, Pck1, Pde1a, Phlda1, Phldb1, Pla1a, Plaat3, Pnlip, Prm2, Prom1, Prss8, Psd, Ptprg, Qrfpr, Rab19, Rai14, Rarb (PMID 21515302)
- Rasa3, Reg4, Rgs2, Rnase1, Rnase3, Rnase4, Ropn1l, RT1-M3-1, Runx1, Rxfp2, S100a1, S100a6, Scrg1, Selenop, Sema4a, Serinc2, Sfxn3, Sh3bp5, Sirpa, Slain1, Slc10a1, Slc10a2, Slc12a1, Slc16a2, Slc22a22, Slc25a29, Slc2a2, Slc2a8, Slc34a3, Slc46a3, Slc5a1, Slc6a18, Slco3a1, Slit2, Smad3, Smim3, Smpx, Spp1, Spry2, Spsb2, Sstr3, Steap4, Stmn4, Sulf1, Taok3, Tgfb3, Tgm1, Timp1, Tlr6, Tmc4, Tmod1, Tnfaip2, Tpo, Trim54, Trim80, Ush1c, Slc22a28, Vom1r90, Vom2r-ps45, Xirp1, Ypel4, Zcwpw2, Zdhhc15, Zdhhc18, Zfhx2, Zfp365, Zfp40, Zswim2 (PMID 21515302)
- Ccnd1 (PMID 21270424)

Tesaglitazar affects the expression of mRNA:
- Pparg (PMID 21270424)
